Pathway figure: IL23 mediated resistance to apoptosis of mucosal CD4+ T cells in anti-TNF refractory Crohn’s disease patients
Paper: Role of the IL23/IL17 Pathway in Crohn’s Disease. Heike Schmitt, et al. Front Immunol. 2021;12:622934. PMC8042267, F2
Automatic matches of the figure's words to Homo sapiens gene names (unchecked): CD4, STAT3, IL23R

Caption: Model of IL23 mediated resistance to apoptosis of mucosal CD4+ T cells in anti-TNF refractory Crohn’s disease patients. In anti-TNF refractory patients, TNFR2 bearing gut CD4+ T cells express the IL23R. Heightened production of IL23 from CD14+ macrophages leads to binding to the IL23R on CD4+TNFR2+ T cells and induction of STAT3 activation. This activation leads to the expansion of CD4+IL23R+TNFR2+ T cells that are resistant to apoptosis induction by anti-TNF antibodies, resulting in the perpetuation of mucosal inflammation.
